Proposed model of OGG1 induction by DHF treatment and its cytoprotective effect against cell death
7,8-Dihydroxyflavone Suppresses Oxidative Stress-Induced Base Modification in DNA via Induction of the Repair Enzyme 8-Oxoguanine DNA Glycosylase-1. Ki Cheon Kim, et al. Biomed Res Int. 2013;2013:863720. PMC3787557, Figure 5

The proposed model of OGG1 induction by DHF treatment and its cytoprotective effect against cell death. DHF activates the OGG1 via the PI3K/Akt/Nrf2 signaling pathway and removes 8-oxoG in response to oxidative stress, resulting in prevention against cell death induced by oxidative damage.

Text mining of the figure suggests these Homo sapiens genes: PIK3CD, PIK3CA, PIK3R6, AKT3, PIK3R3, PIK3R5, PIK3R4, PIK3CG, AKT2, PIK3CB, HMOX2, AKT1
